Relations of Homo sapiens FBF1 in Comparative Toxicogenomics Database, through Pathway Commons
Pathway Commons computed the links between genes from records about chemicals. Many just mean that two genes share a chemical or a treatment in the cited papers.

FBF1 has its expression controlled by NOG [PMID 27188386].
FBF1 has its state changed by AQP7 [PMID 11972053, 32406909]; AQP9 [PMID 11972053, 19341753, 32406909]; AS3MT [PMID 28537708, 32406909]; CTSL [PMID 23968587, 32406909]; GSTO1 [PMID 16930657, 32406909]; PNP [PMID 12928150, 19248796, 32406909]; SLCO1B1 [PMID 16479312, 32406909].
FBF1 is affected by Arsenic [PMID 25304211]; Arsenic Trioxide [PMID 20458559]; FR900359 [PMID 37730182]; aristolochic acid A [PMID 33212167]; arsenite(3-) [PMID 32406909]; benzo[a]pyrene [PMID 30157460]; bisphenol A [PMID 29097150, 31715268]; butanal [PMID 26079696]; cisplatin [PMID 27392435, 27594783]; dorsomorphin [PMID 27188386]; gold molecular entity [PMID 34973136]; methyl methanesulfonate [PMID 23649840]; p-chloromercuribenzoic acid [PMID 26272509, 27188386]; sunitinib [PMID 31533062].
FBF1 is in a complex with G3BP1.